salivary adenoma
Organism: Homo sapiens
Source: CancerGeneCensus, tumour types somatic

Members (3):
1. CHCHD7, LIFR, TCEA1